Transport systems of one family in the Transporter Classification Database (α-Type Channels).

Substrates: ion
Protein: WMX25348.1

Together, these records describe Family 1.A.167 (TC 1.A.167).